Gene set: ATMYB124_CONFIRMED
Species: Arabidopsis thaliana
Database: PlantGSEA
Description: Confirmed target genes of transcription factor: AtMYB124

Confirmed target genes of transcription factor: AtMYB124 according to Yilmaz et al: AGRIS: the Arabidopsis Gene Regulatory Information Server, an update. Nucleic acids research 2011, 39(Database issue):D1118-1122
Authors: Xijin Ge
Collection: TF

Genes (13):
AT1G07270 AT1G69580 AT3G22870 CDC2 CDC6 CDKB1;1 CYCD4;1 CYCT1;1 GN LBD18 NAC6 RLP38 SEX1
